# DNA cross-link repair 1B protein
KEGG ortholog K15341
Symbol: DCLRE1B, SNM1B
EC: 3.1.-.-

## Diseases
- Dyskeratosis congenita (H00507)

## Functional classification
- KEGG Orthology (KO) > Brite Hierarchies > Protein families: genetic information processing > DNA repair and recombination proteins
- DNA repair and recombination proteins > Eukaryotic type > Other factors with a suspected DNA repair function > Nucleases

## Genes in model organisms
- Homo sapiens (human): DCLRE1B
- Mus musculus (house mouse): Dclre1b
- Arabidopsis thaliana (thale cress): AT1G27410
- Rattus norvegicus (rat): Dclre1b
- Danio rerio (zebrafish): dclre1b
- Oryza sativa japonica (Japanese rice): 4327056

## Cross-references
- GO: 0008409

## References
- Touzot F et al. Function of Apollo (SNM1B) at telomere highlighted by a splice variant identified in a patient with Hoyeraal-Hreidarsson syndrome. Proc Natl Acad Sci U S A 107:10097-102 (2010) doi:10.1073/pnas.0914918107
- Bae JB et al. Snm1B/Apollo mediates replication fork collapse and S Phase checkpoint activation in response to DNA interstrand cross-links. Oncogene 27:5045-56 (2008) doi:10.1038/onc.2008.139
